# Protein geranylgeranyltransferase type-1 complex
Organism: Rattus norvegicus
Source: CORUM 5.0

Subunits:
1. Fnta
2. Pggt1b